Organism: Mus musculus
Source: PhosphoSitePlus regulatory sites

Modified sites with a known effect (5):
- T201 phosphorylation: PLKTGEQtPPHEHIC | function: ubiquitination; phosphorylation | process: cell growth, induced | note: induces Itch phosphorylation and Notch1 ubiquitination | PMID 35581583
- Y278 phosphorylation: LEATEEIyLTPVQRP | function: molecular association, regulation | protein binding: VAV1 (induced) | PMID 28930674
- Y409 phosphorylation: ESDSATVyDNCASAS | function: molecular association, regulation | protein binding: Src iso1 (induced) | PMID 28930674
- S417 phosphorylation: DNCASASsPYESAIG | function: molecular association, regulation | process: cell motility, induced | protein binding: KIF5A (induced) | note: increased anterograde amyloid precursor protein (APP) transport, decreased retrograde run length | PMID 23897889
- Y427 phosphorylation: ESAIGEEyEEAPQPR | function: molecular association, regulation | protein binding: Src iso1 (induced) | PMID 28930674

Protein: Mapk8ip1 (mitogen-activated protein kinase 8 interacting protein 1)
Protein type: Adaptor/scaffold
UniProt: Q9WVI9
